Source: MetaCyc pathway diagram

Processes:
1. a (5Z)-dodec-5-enoyl-[acp] + a malonyl-[acp] + H+ => CO2 + a (7Z)-3-oxotetradec-7-enoyl-[acp] + acyl-carrier protein
   catalysed by: KASI
2. a (7Z)-3-oxotetradec-7-enoyl-[acp] + H+ + NADPH => NADP+ + a (3R,7Z)-3-hydroxytetradec-7-enoyl-[acp]
3. a (3R,7Z)-3-hydroxytetradec-7-enoyl-[acp] => H2O + a (2E,7Z)-tetradeca-2,7-dienoyl-[acp]
   catalysed by: FabZ
4. a (2E,7Z)-tetradeca-2,7-dienoyl-[acp] + H+ + NADH => a (7Z)-tetradec-7-enoyl-[acp] + NAD+
5. a (7Z)-tetradec-7-enoyl-[acp] + H+ + a malonyl-[acp] => acyl-carrier protein + CO2 + a (9Z)-3-oxohexadec-9-enoyl-[acp]
   catalysed by: KASI
6. NADPH + H+ + a (9Z)-3-oxohexadec-9-enoyl-[acp] => a (3R,9Z)-3-hydroxyhexadec-9-enoyl-[acp] + NADP+
7. a (3R,9Z)-3-hydroxyhexadec-9-enoyl-[acp] => H2O + a (2E,9Z)-hexadeca-2,9-dienoyl-[acp]
   catalysed by: FabZ
8. NADH + H+ + a (2E,9Z)-hexadeca-2,9-dienoyl-[acp] => a palmitoleoyl-[acp] + NAD+
9. H2O + a palmitoleoyl-[acp] => palmitoleate + acyl-carrier protein + H+
   catalysed by: TesA; acyl-[acp] thioesterase [plastid]

This is the pathway palmitoleate biosynthesis I (from (5Z)-dodec-5-enoate)

Identifier: PWY-6282
